YPL150W (SGD:S000006071)
GO-CAM causal activity model. Organism: Saccharomyces cerevisiae S288C.

Annotated activities:
- YPL150W acts in protein phosphorylation [high throughput direct assay: PMID 16319894]
- YPL150W has protein kinase activity [high throughput direct assay: PMID 16319894]
Other statements:
- YPL150W (located in cytoplasmic ribonucleoprotein granule) [direct assay: PMID 25342717]